cygb1 (ZFIN:ZDB-GENE-020513-1)
GO-CAM causal activity model. Organism: Danio rerio.

Annotated activities:
- cygb1 acts causally upstream of or within response to cadmium ion [expression pattern: PMID 16799861]
- cygb1 has nitrite reductase activity [direct assay: PMID 26721561]
- cygb1 has oxygen binding [physical interaction: PMID 28671819]